Relations of Homo sapiens VCAM1 in Comparative Toxicogenomics Database, through Pathway Commons
This database curates links between chemicals and genes. Its gene-to-gene pairs are inferred by rule, often only because both genes are linked to the same chemical, so the cited papers may not show a direct effect.

VCAM1 changes the state of BAX [PMID 10620629]; BCL2L1 [PMID 10620629].
VCAM1 controls expression of F3.
VCAM1 has its expression controlled by AGT; ALB; BCL2; BCL6 [PMID 23737761]; BMP4 [PMID 34480604]; CAV1 [PMID 35349355]; CD40LG; CNR2 [PMID 28624443]; EDN1; EGF [PMID 34480604]; ESR2 [PMID 16332659]; FGF1 [PMID 34480604]; FGF2 [PMID 34480604]; FGF9 [PMID 34480604]; GEMIN4 [PMID 21600003]; HGF [PMID 34480604]; HMGB1 [PMID 28294475]; HMOX1 [PMID 19608869]; IFNG; IL1A; IL1B; IL4; INHBA [PMID 34480604]; INS [PMID 28628672]; IRF1.
VCAM1 has its expression controlled by KL [PMID 33458837]; KLF4 [PMID 29104011]; LY96 [PMID 28063877]; MAVS [PMID 27183587]; MIR126 [PMID 24975661]; MMP2 [PMID 26637202]; MMP9 [PMID 26637202]; NFE2L2 [PMID 19608869]; NLRP3 [PMID 26901245]; NOG [PMID 27188386]; NR1I2 [PMID 26775663]; PLAT [PMID 29651748]; POSTN [PMID 32344006]; RIGI [PMID 27183587]; SIRT4 [PMID 24603126]; SMIM20 [PMID 32017913]; TGFB1 [PMID 30165855]; TGFBI; TLR4 [PMID 27183587]; TNF [PMID 17880982]; WNT3A [PMID 34480604].
VCAM1 has its state changed by AGL [PMID 15304054, 24700805]; AHR [PMID 8738555, 15304054]; AKR1C3 [PMID 21910479, 28214884]; AKR7A2 [PMID 21910479, 28214884]; ALB [PMID 11961005, 28214884]; ALOX5 [PMID 10698703, 28214884]; AOC3 [PMID 16081681, 28214884]; APP [PMID 12192006, 24276282, 28214884]; ATP7A [PMID 28214884, 29058724]; CAT [PMID 7491977, 9825118, 11297530, 11641398, 18930813, 19231354 and 7 more]; CSF2 [PMID 28214884, 37871686]; CYP1A1 [PMID 25061110, 27137136, 28214884]; CYP1A2 [PMID 25061110, 27137136, 28214884]; CYP1B1 [PMID 27137136, 28214884]; CYP2A13 [PMID 27137136, 28214884]; CYP2C9 [PMID 25061110, 28214884]; CYP2D6 [PMID 25061110, 28214884]; CYP2E1 [PMID 25061110, 28214884]; CYP3A4 [PMID 25061110, 28214884]; CYP4A11 [PMID 25061110, 28214884]; DCXR [PMID 28214884, 28595002]; DEK [PMID 15304054, 28558019]; ESR1 [PMID 15304054, 31520823]; FAM66C [PMID 15304054, 34418280]; FGF21 [PMID 15304054, 15902306].
VCAM1 has its state changed by G3BP1 [PMID 15304054, 35945655]; GPX1 [PMID 8824885, 28214884]; HNF1B [PMID 15304054, 32623698]; HTN3 [PMID 18975018, 28214884]; IAPP [PMID 23793354, 28214884]; IFNG [PMID 24518246, 28214884]; IGF1 [PMID 15304054, 22843358, 28214884, 29330302]; IL13 [PMID 24518246, 28214884]; IL1B [PMID 10802230, 28214884]; INS [PMID 3511099, 7956951, 8725009, 8895337, 9589670, 11162573 and 22 more]; KCND2 [PMID 15304054, 34418280]; LPL [PMID 15304054, 20628023]; MIR23B [PMID 15304054, 34418280]; NAT2 [PMID 15304054]; NQO1 [PMID 9343371, 15044633, 28214884]; NR0B2 [PMID 15304054, 22062806]; NR1I2 [PMID 15304054, 24204015, 26616219]; NUPR1 [PMID 15304054, 16822955]; PKM [PMID 15304054, 22574221]; PON2 [PMID 15304054, 16185677]; POR [PMID 20561902, 21215309, 25061110, 27558805, 28214884, 29058724]; PPARA [PMID 15304054, 20404010]; PPARG [PMID 15304054, 32623698]; PRDX1 [PMID 28214884]; PRKCD [PMID 25523949, 28214884].
VCAM1 has its state changed by PRNP [PMID 17112476, 28214884]; RBP4 [PMID 15304054, 31228551]; RETN [PMID 14671216, 15304054]; RNASEL [PMID 15304054, 24651439]; SGK2 [PMID 15304054, 24204015]; SIRT6 [PMID 28214884, 36356655]; SLC2A1 [PMID 15304054, 21265952, 23615963]; SLC45A4 [PMID 28214884, 29058724]; SLC5A1 [PMID 15304054, 23927891]; SNCA [PMID 28214884]; SOD1 [PMID 8824885, 28214884]; SOD2 [PMID 10464329, 11297530, 12538496, 16162655, 16910777, 18930813 and 5 more]; TNF [PMID 7534305, 7956951, 9374527, 10802230, 12723939, 15304054 and 5 more]; VEGFA [PMID 28214884, 31162603]; YWHAZ [PMID 15304054, 35945655].
VCAM1 is affected by (-)-demecolcine [PMID 23649840]; (20S)-ginsenoside Rh1 [PMID 21875580]; (R,R,R)-alpha-tocopherol [PMID 12566129, 22313677]; (S)-colchicine [PMID 11154858]; 1,2,3,4,6-pentakis-O-galloyl-beta-D-glucose [PMID 16253226]; 1-naphthyl isothiocyanate [PMID 27344345]; 17alpha-ethynylestradiol [PMID 15769986, 17105841, 17903073]; 17beta-estradiol [PMID 12547825, 18692832, 30165855]; 17beta-hydroxy-5alpha-androstan-3-one [PMID 16317058]; 2,2',4,4',5,5'-hexachlorobiphenyl [PMID 19632255, 22262711]; 2,3,7,8-tetrachlorodibenzodioxine [PMID 15652763, 21041162, 21215274, 21570461, 22262711, 22298810 and 5 more]; 2-(2-amino-3-methoxyphenyl)chromen-4-one [PMID 22915474]; 2-methylcholine [PMID 21179406]; 2-tert-butylhydroquinone [PMID 35724838]; 22-Hydroxycholesterol [PMID 19426978]; 25-hydroxycholesterol [PMID 19426978]; 27-Hydroxycholesterol [PMID 19426978]; 3,3',4,4',5-pentachlorobiphenyl [PMID 20406653, 22262711, 22521609, 23196670, 24709675, 26519613]; 3,3',4,4'-tetrachlorobiphenyl [PMID 19608276, 20406653, 26519613]; 3-isobutyl-1-methyl-7H-xanthine [PMID 28628672]; 4,4'-sulfonyldiphenol [PMID 28628672]; 7-ketocholesterol [PMID 15720832]; 8-bromo-3',5'-cyclic GMP [PMID 17828804]; 9-phenanthrol [PMID 28214884]; Arsenic [PMID 17938729, 23761297].
VCAM1 is affected by Arsenic Trioxide [PMID 22422340, 27750169]; BAY11-7085 [PMID 16582018, 22313677]; Bardoxolone methyl [PMID 35724838]; CHIR 99021 [PMID 34480604]; Copper [PMID 12633744]; Curcumol [PMID 32344006]; D-mannitol [PMID 16285992]; FREE Fe [PMID 12633744]; GW 3965 [PMID 19426978]; GW 4064 [PMID 16582018]; GW 501516 [PMID 23737761]; Gingerenone A [PMID 28513976]; Glucose [PMID 15304054, 16285992, 21373835, 21682256, 22785018, 25338943 and 2 more]; Goe 6976 [PMID 19281832]; Iron [PMID 12633744]; L-ascorbic acid [PMID 16443354, 25305479, 34480604, 35349355]; L-ascorbic acid 2-phosphate [PMID 34480604]; LY294002 [PMID 25876056]; Methylthiouracil [PMID 26298005]; N(alpha)-methyl-L-tryptophan [PMID 31054353]; N-acetyl-L-cysteine [PMID 12615669, 19281832, 25876056, 26901245, 35349355]; N-benzyloxycarbonyl-L-leucyl-L-leucyl-L-leucinal [PMID 11698246, 18457675]; N-tosyl-L-phenylalanyl chloromethyl ketone [PMID 11735124]; NSC 23766 [PMID 19632255]; Niacin [PMID 18550065, 20167660].
VCAM1 is affected by Nicotine [PMID 11166759, 16254210]; Nicotinic acid [PMID 18550065, 20167660]; PP2 [PMID 19632255]; Quinupristin-dalfopristin [PMID 16297520]; Resveratrol [PMID 9846848, 12615669, 17586618, 21371465, 24617573]; Rosiglitazone [PMID 18093596]; S-(1,2-dichlorovinyl)-L-cysteine [PMID 35811015]; SB 203580 [PMID 16582018, 18457675, 22915474]; SR 144528 [PMID 28624443]; Sulfates [PMID 21600003]; Tiron [PMID 22915474]; U-73122 [PMID 19281832]; U0126 [PMID 25876056]; Vanadium [PMID 26732377]; Vincristine [PMID 20624997, 23649840]; Vitamin E [PMID 14602771, 35349355]; XAV939 [PMID 34480604]; Zinc deficiency [PMID 20427734, 21035309]; acetylsalicylic acid [PMID 15456535]; acteoside [PMID 21371465]; actinomycin D [PMID 10100995]; aflatoxin B1 [PMID 27153756]; all-trans-retinoic acid [PMID 10025910, 16443354]; aluminium oxide [PMID 18456438, 19464052]; amiodarone [PMID 19774075].
VCAM1 is affected by anagliptin [PMID 31586451]; andrographolide [PMID 35724838]; anthra[1,9-cd]pyrazol-6(2H)-one [PMID 16271621, 22583650, 28483571]; apigenin [PMID 15113938, 16987811]; apocynin [PMID 19281832, 19632255, 26901245]; aristolochic acid A [PMID 33212167]; arotinoid acid [PMID 34480604]; arsenite(3-) [PMID 16271621]; aspalathin [PMID 25338943, 25655391]; astemizole [PMID 17517105]; atorvastatin [PMID 17673219, 22245985]; beclomethasone [PMID 10100995]; benzo[a]pyrene [PMID 19770486, 22316170, 27901495]; bezafibrate [PMID 14602771]; bicalutamide [PMID 16317058]; bisphenol A [PMID 18180321, 25333893, 25619500, 28628672, 30816183, 32156529 and 3 more]; budesonide [PMID 10100995]; cadmium atom [PMID 35301059]; calmidazolium [PMID 19281832]; capsaicin [PMID 9973426, 22150557]; carbon monoxide [PMID 19608869]; caryophyllene [PMID 28624443]; celastrol [PMID 16769766]; chenodeoxycholic acid [PMID 16582018, 21224055]; chrysin [PMID 16987811, 18457675].
VCAM1 is affected by cilostazol [PMID 19967051]; copper(II) sulfate [PMID 24225134, 30431687]; cortisol [PMID 10100995, 15358673, 34480604]; cremastranone [PMID 24752613]; crocidolite asbestos [PMID 24160326]; curcumin [PMID 29244817]; cytarabine [PMID 21198554]; cytochalasin D [PMID 15034928]; dabrafenib [PMID 27458080, 29042256]; daidzein; decabromodiphenyl ether [PMID 31326446]; deoxycholic acid [PMID 16582018, 21224055]; desflurane [PMID 15781515]; desogestrel [PMID 17105841]; dexamethasone [PMID 11735124, 16769766, 22185406, 22733784, 28628672, 34464682]; diallyl trisulfide [PMID 35022635]; dibenziodolium [PMID 19281832, 19632255]; dibutyl phthalate [PMID 34902519]; digitoxin [PMID 19446813]; dioxygen; disodium selenite [PMID 11888521]; divanadium pentaoxide [PMID 17459161]; dorsomorphin [PMID 20580385, 27188386]; doxorubicin [PMID 29803840, 30031762]; dutasteride [PMID 17636412].
VCAM1 is affected by entinostat [PMID 26272509, 27188386]; erythromycin A [PMID 16297520]; estriol [PMID 12547825]; ethyl methanesulfonate [PMID 23649840]; fenofibrate [PMID 20580385]; filipin III [PMID 19632255]; fluticasone [PMID 10100995]; fluvoxamine [PMID 27803785]; formaldehyde [PMID 11929495, 17938736, 23649840]; fructose [PMID 17587757, 31655124]; fulvestrant [PMID 12547825]; garcinol [PMID 19281832]; gemcitabine [PMID 20531411]; genistein [PMID 12547825]; geraniol [PMID 27107694]; ginkgolide B [PMID 26775663]; glucocorticoid [PMID 15553846]; glutathione [PMID 16271621, 21971136]; glycidyl methacrylate [PMID 36641056]; griseofulvin [PMID 11154858, 11367519]; hesperidin [PMID 17400256, 30991044]; hexadecanoic acid [PMID 26422990, 27107694]; homocysteine [PMID 17586618]; hydrogen peroxide [PMID 12419474, 12566129, 25305479, 28214884, 31586451]; hydroxysafflor yellow A [PMID 22007554, 32705535].
VCAM1 is affected by hydroxytyrosol [PMID 12615669, 17586618]; ibuprofen [PMID 16769766]; indometacin [PMID 28628672]; indoxyl sulfate [PMID 22056374, 33458837]; isovitexin 8-C-beta-glucoside [PMID 26084452]; jaspamide [PMID 15034928]; kaempferol [PMID 18394220]; kaempferol 3-O-beta-D-glucosyl-(1->2)-beta-D-glucoside [PMID 22178603]; ketotifen [PMID 12121561]; lead(0) [PMID 28903495]; levonorgestrel [PMID 15769986]; lipopolysaccharide [PMID 12615669, 12892526, 15358673, 16317058, 19330446, 19426978 and 13 more]; lithocholic acid [PMID 16582018]; luteolin [PMID 15113938]; luteolin 7-O-neohesperidoside [PMID 26084452]; lycopene [PMID 22429818]; lysophosphatidylcholine [PMID 27257344]; medroxyprogesterone acetate [PMID 15358673]; melamine [PMID 22915474]; mercury dibromide [PMID 26272509, 27188386]; methcathinone [PMID 22303338]; methotrexate [PMID 17400583]; methyl methanesulfonate [PMID 23649840]; methylmercury chloride [PMID 28001369]; methyltestosterone [PMID 27344345].
VCAM1 is affected by mevalonic acid [PMID 18269829, 20863785]; mifepristone [PMID 15358673]; miquelianin [PMID 17880982]; mometasone furoate [PMID 10100995]; naringin [PMID 24975661, 25391245]; nebivolol [PMID 17310107]; nickel atom [PMID 25583101]; nickel dichloride [PMID 17312168]; nimesulide [PMID 12121561]; nitrogen dioxide [PMID 22331494]; norethisterone acetate [PMID 17903073]; o-anisidine [PMID 28089782]; oleanolic acid [PMID 22386814]; oleuropein [PMID 12615669]; oxytocin [PMID 29104011]; p-chloromercuribenzoic acid [PMID 26272509, 27188386]; p-cresol [PMID 12427124]; paclitaxel [PMID 11154858]; parthenolide [PMID 16921510]; pelargonidin [PMID 30753810]; phenethyl caffeate [PMID 16271621]; phenylmercury acetate [PMID 26272509, 27188386]; phorbol 13-acetate 12-myristate [PMID 21035309]; pirinixic acid [PMID 19693652]; polyphenol [PMID 21682256].
VCAM1 is affected by polyphosphates [PMID 27458080, 27481191]; polysaccharide [PMID 25305479]; probucol [PMID 16769766, 19967051]; progesterone [PMID 15358673, 18692832, 21770760]; protoporphyrin [PMID 15901601]; quercetin [PMID 15113938, 17880982, 18394220, 18489909, 21371465, 21601209 and 1 more]; ricinoleic acid [PMID 7544037]; rimonabant [PMID 21373835]; sarpogrelate [PMID 22785018]; serotonin [PMID 22785018]; sertraline [PMID 15932816]; silicon dioxide [PMID 23806026]; simvastatin [PMID 10946302, 14602771, 15234187, 17105841, 17169357, 18269829 and 4 more]; sodium arsenite [PMID 28589171, 34032870]; sodium fluoride [PMID 22422340, 27750169]; sphingosine 1-phosphate [PMID 18981156]; sulfasalazine [PMID 11264155, 15553846, 17259377, 19693652]; sulforaphane [PMID 35724838]; sunitinib [PMID 31533062]; tamoxifen [PMID 33024228]; taurocholic acid [PMID 28851649]; tert-butyl hydroperoxide [PMID 12419474, 28063877]; testosterone [PMID 33359661]; tetrachloro-1,4-benzoquinone [PMID 26901245]; tetrathiomolybdate(2-) [PMID 24225134].
VCAM1 is affected by thiram [PMID 25752435]; tibolone [PMID 17882670]; titanium dioxide [PMID 22352400, 23380242, 23557971, 25526690, 29244817]; triamcinolone acetonide [PMID 10100995]; trichostatin A [PMID 19281832, 24935251]; triclosan [PMID 30510588]; triterpene [PMID 27287417, 27887929]; valproic acid [PMID 23179753, 24383497, 24935251, 25979313, 26272509, 27188386 and 2 more]; wedelolactone [PMID 26422990]; zinc protoporphyrin [PMID 19608869].
VCAM1 is in a complex with BRD4; RELA.